thidiazuron
Homo sapiens, Comparative Toxicogenomics Database, MeSH C016785

Effects on cell and tissue processes:
- thidiazuron results in increased cellular response to DNA damage stimulus, in Hep G2 Cells (PMID 19591892)
